Fungal G-Protein-Coupled Receptors: A Promising Mediator of the Impact of Extracellular Signals on Biosynthesis of Ochratoxin A
Fungal G-Protein-Coupled Receptors: A Promising Mediator of the Impact of Extracellular Signals on Biosynthesis of Ochratoxin A. Jing Gao, et al. Front Microbiol. 2021;12:631392. PMC7907439, F1

Extracellular signals regulate downstream pathways by activating G protein signaling and, thus, influence cellular behavior.| Different classes of GPCRs sense various extracellular factors, which include ligands, environmental cues, and communication signals that bind to the GPCR; this causes GDP-GTP exchange on the Gα protein and dissociation of Gα and Gβγ. Both the Gα-GTP and Gβγ dimers may trigger respective downstream signal cascades, which include the cAMP-activated Protein Kinase A (PKA) pathway, mitogen-activated protein kinase (MAPK) cascades pathway, and the phospholipase C (PLC) pathway. This process influences cellular growth, reproduction, metabolism, virulence, and stress responses. GTP hydrolysis by the Gα subunit results in the reassociation of Gα-GDP with the Gβγ dimer and GPCR, which completes the G protein cycle. The Regulator of G-protein Signaling (RGS) proteins can inactivate G protein signaling rapidly by increasing intrinsic GTPase activity of GTP-bound Gα subunits. In this figure, dashed arrows with the question mark (?) indicates hypothetical interactions.

Text mining of the figure suggests these Mus musculus genes: Gy, Mp, Apk
